# mom-5
Organism: Caenorhabditis elegans
Protein name: Protein mom-5

Ligands in cell-cell communication lists:
1. cwn-1 (Protein Wnt-1): listed by Armingol 2022; Wnt signaling; secreted; Wnt to Frizzled; literature supported
2. cwn-2 (Protein Wnt-2): listed by Armingol 2022; Wnt signaling; secreted; Wnt to Frizzled; literature supported
3. egl-20: listed by Armingol 2022; Wnt signaling; secreted; Wnt to Frizzled; literature supported
4. lin-44 (Abnormal cell lineage protein 44): listed by Armingol 2022; Wnt signaling; secreted; Wnt to Frizzled; literature supported
5. mom-2 (Protein mom-2): listed by Armingol 2022; Wnt signaling; secreted; Wnt to Frizzled; literature supported
6. sfrp-1: listed by Armingol 2022; Wnt signaling; secreted; Represses activity of cwn-1 and cwn-2 to Frizzled; literature supported